Regulon: HTCS_Ara-1 regulon
Species: Bacteroides vulgatus ATCC 8482
Database: RegPrecise 3
Biological process: Arabinan utilization
Effector: Arabinan
Regulator family: [Other]
Regulator locus tag: BVU_1003
Regulog: HTCS_Ara-1 - Bacteroidaceae
Regulator type: Transcription factor
Regulation mode: activator
Size: 6 genes in 2 operons
Method: comparative genomics reconstruction; positions are relative to the first gene's start codon

Regulated operons:
Operon susC_Ara-3-susD_Ara-3-BVU_1007-abn3
  Site: CGTCCACCCTATAAAACCGTTTGTCCACCC at -265 (score 7.5)
  susC_Ara-3 (BVU_1005): TonB-dependent outer membrane transporter of arabinan oligosaccharides
  susD_Ara-3 (BVU_1006): Outer membrane polysaccharide binding protein for arabinan oligosaccharides
  BVU_1007: hypothetical protein
  abn3 (BVU_1008): Arabinan endo-1,5-alpha-L-arabinosidase
Operon abn2-abf2
  Site: TGTCCACCCTTTAAGCGATATTGTCCACCT at -169 (score 7.4)
  abn2 (BVU_1002): Arabinan endo-1,5-alpha-L-arabinosidase
  abf2 (BVU_1001): Alpha-N-arabinofuranosidase (EC 3.2.1.55)
